One subsystem of Ankrah2021 - Genome scale metabolic model of Drosophila gut microbe Acetobacter fabarum (BioModels MODEL2002040002), a genome-scale metabolic model of Acetobacter fabarum: 18 reactions and 54 genes.

reaction | equation | compartment | EC | gene rule | PMID
Inorganic diphosphatase | H2O + Diphosphate -> H+ + 2 Phosphate | cytoplasm | 3.6.1.1 | HK20_03650 | -
ATP synthase (four protons for one ATP) (periplasm) | ADP [cytoplasm] + 4 H+ [periplasm] + Phosphate [cytoplasm] -> ATP [cytoplasm] + H2O [cytoplasm] + 3 H+ [cytoplasm] | several | 3.6.3.14 | HK20_05560 and HK20_05570 and HK20_05575 and HK20_02180 and HK20_02185 and HK20_02190 and HK20_02195 and HK20_02200 and HK20_05565 and HK20_05580 | -
Cytochrome oxidase bo3 (ubiquinol-8: 4 protons) (periplasm) | 4 H+ [cytoplasm] + 0.5 O2 [cytoplasm] + Ubiquinol-8 [cytoplasm] -> H2O [cytoplasm] + 4 H+ [periplasm] + Ubiquinone-8 [cytoplasm] | several | - | HK20_05365 and HK20_05360 and HK20_05355 and HK20_05350 | -
Cytochrome oxidase bd (ubiquinol-8: 2 protons) | 2 H+ [cytoplasm] + 0.5 O2 [cytoplasm] + Ubiquinol-8 [cytoplasm] -> H2O [cytoplasm] + 2 H+ [periplasm] + Ubiquinone-8 [cytoplasm] | several | 1.10.3.- | HK20_05350 or HK20_05360 or HK20_05365 or HK20_05355 or HK20_03150 or HK20_04660 or HK20_03145 or HK20_07205 or HK20_12140 or HK20_03155 or HK20_04085 or HK20_04080 or HK20_03160 | -
NADH dehydrogenase (ubiquinone-8 ) | H+ + NADH + Ubiquinone-8 -> NAD+ + Ubiquinol-8 | cytoplasm | 1.6.99.3 | HK20_09350 or HK20_05685 | -
NADH dehydrogenase (demethylmenaquinone-8 & 0 protons) | 2-Demethylmenaquinone 8 + H+ + NADH -> 2-Demethylmenaquinol 8 + NAD+ | cytoplasm | 1.6.99.3 | HK20_09350 or HK20_05685 | -
NADH dehydrogenase (ubiquinone-8 & 3 protons) (periplasm) | 4 H+ [cytoplasm] + NADH [cytoplasm] + Ubiquinone-8 [cytoplasm] -> 3 H+ [periplasm] + NAD+ [cytoplasm] + Ubiquinol-8 [cytoplasm] | several | 1.6.5.3 | HK20_11270 and HK20_11250 and HK20_11265 and HK20_11220 and HK20_11235 and HK20_11275 and HK20_11230 and HK20_10185 and HK20_11240 and HK20_11280 and HK20_11260 and HK20_11245 and HK20_11225 and HK20_10360 | -
NADH dehydrogenase (demethylmenaquinone-8 & 3 protons) (periplasm) | 2-Demethylmenaquinone 8 [cytoplasm] + 4 H+ [cytoplasm] + NADH [cytoplasm] -> 2-Demethylmenaquinol 8 [cytoplasm] + 3 H+ [periplasm] + NAD+ [cytoplasm] | several | 1.6.5.3 | HK20_11270 and HK20_11250 and HK20_11265 and HK20_11220 and HK20_11235 and HK20_11275 and HK20_11230 and HK20_10185 and HK20_11240 and HK20_11280 and HK20_11260 and HK20_11245 and HK20_11225 and HK20_10360 | -
Thioredoxin reductase (NADPH) | H+ + NADPH + Oxidized thioredoxin -> NADP+ + Reduced thioredoxin | cytoplasm | 1.8.1.9 | HK20_09620 or HK20_11500 | -
Hydrogenase (ubiquinone-8: 2 protons) (periplasm) | H2 [cytoplasm] + 2 H+ [cytoplasm] + Ubiquinone-8 [cytoplasm] -> 2 H+ [periplasm] + Ubiquinol-8 [cytoplasm] | several | 1.10.3.- | (HK20_03905 and HK20_03920) or (HK20_03910 and HK20_03925) or HK20_03930 | -
NAD(P) transhydrogenase (periplasm) | 2 H+ [periplasm] + NADH [cytoplasm] + NADP+ [cytoplasm] -> 2 H+ [cytoplasm] + NAD+ [cytoplasm] + NADPH [cytoplasm] | several | 1.6.1.2, 1.6.1.1 | HK20_07225 and (HK20_07215 or HK20_07220) | -
NAD transhydrogenase | NAD+ + NADPH -> NADH + NADP+ | cytoplasm | 1.6.1.2 | HK20_07225 and HK20_07215 | -
Polyphosphate kinase | ATP + Diphosphate -> ADP + Inorganic triphosphate | cytoplasm | 2.7.4.1 | HK20_10635 | -
Polyphosphate kinase | ATP + Phosphate -> ADP + Diphosphate | cytoplasm | 2.7.4.1 | HK20_10635 | -
Succinate dehydrogenase (irreversible) | Ubiquinone-8 + Succinate -> Fumarate + Ubiquinol-8 | cytoplasm | 1.3.99.1 | HK20_07190 and HK20_07195 and HK20_07200 and HK20_07205 | -
CYTBD2 | 2 H+ [cytoplasm] + Menaquinol 8 [cytoplasm] + 0.5 O2 [cytoplasm] -> H2O [cytoplasm] + 2 H+ [periplasm] + Menaquinone 8 [cytoplasm] | several | 1.10.3.- | HK20_05350 or HK20_03150 or HK20_04660 or HK20_12140 or HK20_05360 or HK20_03145 or HK20_07205 or HK20_05365 or HK20_05355 | -
NADH dehydrogenase (menaquinone-8 & 0 protons) | H+ + Menaquinone 8 + NADH -> Menaquinol 8 + NAD+ | cytoplasm | 1.6.99.3 | HK20_09350 or HK20_05685 | -
NADH dehydrogenase (menaquinone-8 & 3 protons) (periplasm) | 4 H+ [cytoplasm] + Menaquinone 8 [cytoplasm] + NADH [cytoplasm] -> 3 H+ [periplasm] + Menaquinol 8 [cytoplasm] + NAD+ [cytoplasm] | several | 1.6.5.3 | HK20_11270 and HK20_11250 and HK20_11265 and HK20_11220 and HK20_11235 and HK20_11275 and HK20_11230 and HK20_10185 and HK20_11240 and HK20_11280 and HK20_11260 and HK20_11245 and HK20_11225 and HK20_10360 | -

Genes: HK20_03650, HK20_05560, HK20_05570, HK20_05575, HK20_02180, HK20_02185, HK20_02190, HK20_02195, HK20_02200, HK20_05565, HK20_05580, HK20_05365, HK20_05360, HK20_05355, HK20_05350, HK20_03150, HK20_04660, HK20_03145, HK20_07205, HK20_12140, HK20_03155, HK20_04085, HK20_04080, HK20_03160, HK20_09350, HK20_05685, HK20_11270, HK20_11250, HK20_11265, HK20_11220, HK20_11235, HK20_11275, HK20_11230, HK20_10185, HK20_11240, HK20_11280, HK20_11260, HK20_11245, HK20_11225, HK20_10360, HK20_09620, HK20_11500, HK20_03905, HK20_03920, HK20_03910, HK20_03925, HK20_03930, HK20_07225, HK20_07215, HK20_07220, HK20_10635, HK20_07190, HK20_07195, HK20_07200

Subsystem: Oxidative Phosphorylation